peracetylated N-azidoacetylmannosamine
Homo sapiens, Comparative Toxicogenomics Database, MeSH C000622612

Peracetylated N-azidoacetylmannosamine results in decreased expression of mRNA:
- AKT3, BIRC3, CCL2, CCNA1, CD34, COL1A1, COL3A1, COL4A1, COL5A1, COL6A2, CX3CL1, CXCL10, CXCL11, CXCL2, CXCL6, CXCR4, EGFR, FN1, HLA-B, HLA-F, ICAM1, ITGA10, ITGA5, ITGB8, KIT, LAMC3, PTGS2, RELN, SELE, STAT1, THBS1, TNFRSF21, TNFSF10, TNFSF15, TNFSF18, TNFSF4, TNR, VCAM1 (PMID 30181604)

Effects on cell and tissue processes:
- peracetylated N-azidoacetylmannosamine results in decreased cell growth, in Fetal Blood, Endothelial Progenitor Cells, Cells, Cultured (PMID 30181604)
- peracetylated N-azidoacetylmannosamine results in decreased endocytosis, in Fetal Blood, Endothelial Progenitor Cells, Cells, Cultured (PMID 30181604)
- peracetylated N-azidoacetylmannosamine results in increased post-translational protein modification, in Fetal Blood, Endothelial Progenitor Cells, Cells, Cultured (PMID 30181604)
- [peracetylated N-azidoacetylmannosamine results in increased protein modification process] which results in increased post-translational protein modification, in Fetal Blood, Endothelial Progenitor Cells, Cells, Cultured (PMID 30181604)
- peracetylated N-azidoacetylmannosamine results in increased protein modification process, in Fetal Blood, Endothelial Progenitor Cells, Cells, Cultured (PMID 30181604)
- peracetylated N-azidoacetylmannosamine results in increased reactive oxygen species biosynthetic process, in Fetal Blood, Endothelial Progenitor Cells, Cells, Cultured (PMID 30181604)
- peracetylated N-azidoacetylmannosamine affects regulation of mitochondrial membrane potential, in Fetal Blood, Endothelial Progenitor Cells, Cells, Cultured (PMID 30181604)
